Reaction: (+)-heliannuol D = (-)-curcuhydroquinone
Not balanced or not checked.

The same reaction in each source database:
- ModelSEED: (-)-curcuhydroquinone = (+)-heliannuol D

Names: RXN-9249.c

Source identifiers: ModelSEED rxn28450
MetaNetX MNXR178312
